Relations of Homo sapiens ABCC4 in Comparative Toxicogenomics Database, through Pathway Commons
This database curates links between chemicals and genes. Its gene-to-gene pairs are inferred by rule, often only because both genes are linked to the same chemical, so the cited papers may not show a direct effect.

ABCC4 catalyses a step that follows the step catalysed by ACE [PMID 14738173, 22155354, 27659809]; ADRB2 [PMID 17369603, 22155354, 27659809]; ALDH2 [PMID 16156793, 17585900]; ANXA1 [PMID 21777521, 22155354, 27659809]; AS3MT [PMID 22868225, 24845704, 24870404, 25194983, 27659809, 29859237 and 1 more]; CAT [PMID 10899936, 22155354, 27659809]; CCT7 [PMID 16156793, 24213632]; CES2 [PMID 11716702, 12171891, 15592324, 15827327, 16203781, 16271446]; CYP1A1 [PMID 19879933, 22155354]; CYP1B1 [PMID 19879933, 22155354]; CYP3A4 [PMID 2509067, 22155354]; DUSP1 [PMID 21911040, 22155354, 27659809]; EGF [PMID 17805209, 22155354, 27659809]; FGF20 [PMID 12360478, 22155354, 27659809]; GSTM1 [PMID 24870404, 27659809, 32650499]; GSTM2 [PMID 10905636, 22155354, 27659809]; GSTM3 [PMID 10905636, 22155354, 27659809]; GSTO1 [PMID 12928150, 16930657, 27659809]; GSTO2 [PMID 24870404, 27659809, 32650499]; GSTT1 [PMID 24870404, 27659809, 32650499]; GUCY1A1 [PMID 1352257, 7601467, 7761400, 7777544, 7954658, 8838319 and 17 more]; GUCY1B1 [PMID 1352257, 7601467, 7761400, 7777544, 7954658, 8838319 and 15 more]; HIF1A [PMID 20042640, 22155354, 27659809]; HMOX1 [PMID 19428335, 22155307, 22155354, 27659809]; HPGD [PMID 19584167, 22155354, 27659809].
ABCC4 catalyses a step that follows the step catalysed by IL10 [PMID 7582491, 12548226, 22155354, 27659809]; IL1A [PMID 8218930, 15167967, 21513769, 22155354, 27659809]; IL1B [PMID 1515551, 7582491, 9266823, 11229466, 11854442, 12512699 and 27 more]; MTR [PMID 24870404, 27659809, 28889078]; NOS2 [PMID 21147091, 22155354, 27659809]; PDE5A [PMID 10422958, 16156793]; PDGFA [PMID 19201774, 22155354, 27659809]; PLD1 [PMID 17640750, 22155354, 27659809]; PLD2 [PMID 17640750, 22155354, 27659809]; PTGES [PMID 17369862, 19428335, 20042640, 22155354, 27659809]; PTGES2 [PMID 22155354, 27659809]; PTGS1 [PMID 10231640, 10718109, 14508638, 16894348, 17084486, 19751497 and 2 more]; PTGS2 [PMID 7575673, 8621535, 8662662, 9266823, 9705326, 10231640 and 55 more]; SIRT1 [PMID 20844277, 22155354, 23257246, 27659809]; SLCO1B1 [PMID 9007731, 9334206, 11447229, 12507753, 12637526, 12835412 and 3 more]; SOD2 [PMID 14514642, 22155354, 27659809]; STK11 [PMID 16156793, 21145922]; TNF [PMID 1515551, 1993070, 9576062, 12743569, 15489888, 16492401 and 10 more]; TP53 [PMID 22155354, 29471073]; VEGFA [PMID 16156793, 18575783, 21681689, 22155354, 27659809].
ABCC4 catalyses a step that precedes the step catalysed by ABCC5 [PMID 15456083, 18364470, 18535159]; AOX1 [PMID 20444863, 21483698]; FPGS [PMID 20072153, 21483698, 25013492]; IL1B [PMID 28885828]; MTHFR [PMID 15753437, 19391036, 21483698]; MTR [PMID 15753437, 21483698]; SLC22A6 [PMID 16857889, 18364470, 25448811]; SLC22A7 [PMID 15901346, 18364470]; TCN2 [PMID 15753437, 21483698].
ABCC4 changes the state of ABCC1 [PMID 18336795, 27659809]; ALB [PMID 15814459, 16336266, 18364470, 21483698, 27605418]; APRT [PMID 10970446, 18364470]; AR [PMID 21483698, 25752796]; ATP5PF [PMID 15949477, 28885828]; AVP [PMID 3176582, 21483698]; BCL2 [PMID 17136320, 28885828]; BID [PMID 11875713, 19464277, 22162766, 23660334, 28885828]; CASP1 [PMID 15454390, 18403674, 18604214]; CASP3 [PMID 10741713, 11875713, 18364470, 18483502, 19464277, 21483698 and 7 more]; CASP7 [PMID 18483502, 21483698, 24967384]; CASP8 [PMID 18364470, 27238871]; CCL2 [PMID 15454390, 19158351, 21483698, 27605418]; CHEK1 [PMID 21483698, 22484375]; CREB1 [PMID 21483698, 25575725]; CXCL8 [PMID 18191106, 19100307, 21483698, 22162766, 27605418]; DHFR [PMID 21483698, 34953855]; E2F1 [PMID 21483698, 22484375]; EDN1 [PMID 18364470, 23640862]; FASLG [PMID 18364470, 27238871]; GYPA [PMID 17358027, 18364470]; HPRT1 [PMID 10526209, 18364470]; IFNG [PMID 16321374, 21483698]; IL10 [PMID 16939481, 22162766]; IL13 [PMID 21483698, 27605418].
ABCC4 changes the state of IL1B [PMID 15454390, 18403674, 18604214, 21051542, 21483698, 24444433 and 2 more]; IL1RN [PMID 15454390, 36850003]; IL2 [PMID 16321374, 21483698, 22429591, 28885828]; IL6 [PMID 15454390, 16321374, 19727391, 21483698, 24444433, 27605418 and 1 more]; KAT2B [PMID 21483698, 22484375]; KCNH2 [PMID 22162766, 34058295]; MMP1 [PMID 16148020, 22162766]; MMP13 [PMID 16148020, 22162766]; MMP2 [PMID 11929863, 17561096, 28885828]; MMP3 [PMID 12428247, 22162766]; PARP1 [PMID 10741713, 15454390, 17286800, 21483698, 22162766, 24100277 and 4 more]; PGR [PMID 21483698, 25752796]; PRNP [PMID 19697239, 28885828]; PTK2 [PMID 11832715, 11875713, 12632069, 16124896, 16601281, 17888894 and 10 more]; PYCARD [PMID 15454390, 29960001]; RB1 [PMID 21483698, 22484375]; RELA [PMID 18364470, 27238871]; SOD2 [PMID 21483698, 25575725]; TGFB1 [PMID 15454390, 27542954]; TNF [PMID 16321374, 16939481, 19727391, 21483698, 22162766]; TNFRSF11B [PMID 15593184, 21483698]; TOP2A [PMID 21413765, 22162766]; TP53 [PMID 17136320, 22886373, 28885828].
ABCC4 controls consumption of ATP [PMID 16156793]; ethanol [PMID 28885828].
ABCC4 controls production of adefovir [PMID 18364470]; reactive oxygen species [PMID 28885828]; zidovudine [PMID 18364470].
ABCC4 has its expression controlled by AHR [PMID 27450509]; AR [PMID 16020662]; MYC [PMID 25461681]; NOG [PMID 27188386]; NR1H4 [PMID 22291955]; PPARA [PMID 19710929].
ABCC4 has its state changed by AQP7 [PMID 11972053, 32406909]; AQP9 [PMID 11972053, 19341753, 32406909]; AS3MT [PMID 28537708, 32406909]; CTSL [PMID 23968587, 32406909]; GSTO1 [PMID 16930657, 32406909]; HSD11B1 [PMID 21453287, 22291955]; PNP [PMID 12928150, 19248796, 32406909]; SLCO1B1 [PMID 16479312, 32406909].
ABCC4 is affected by (S)-naringenin [PMID 16156793]; 17beta-estradiol [PMID 19619570, 20660070, 23019147]; 17beta-hydroxy-17-methylestra-4,9,11-trien-3-one [PMID 17010675]; 17beta-hydroxy-5alpha-androstan-3-one [PMID 17003774, 29581250]; 2,3,7,8-tetrachlorodibenzodioxine [PMID 19619570, 19770486, 19933214, 20395535, 21095216, 22155354 and 6 more]; 2-palmitoylglycerol [PMID 37199045]; 3,3',5,5'-tetrabromobisphenol A [PMID 24014645]; 3-methylcholanthrene [PMID 20395535]; 4,4'-sulfonyldiphenol [PMID 31601247]; 4-nitrophenyl beta-D-glucuronide [PMID 11856762]; 4-phenylbutylamine [PMID 20395535]; 6-bromoindirubin-3'-oxime [PMID 18624906]; 7,9-dihydro-1H-purine-2,6,8(3H)-trione [PMID 15454390]; ATP [PMID 32472168]; Arsenic [PMID 25304211, 25752797]; Arsenic Trioxide [PMID 19142964]; Benzo[a]pyrene-7,8-diol [PMID 22155354]; Diallyl sulfide [PMID 22397993]; Docetaxel [PMID 19944135]; FR900359 [PMID 37730182]; MK 571 [PMID 16004972, 16156793]; Mefloquine [PMID 16004972]; N(alpha)-methyl-L-tryptophan [PMID 31054353]; N-benzoylglycine [PMID 21483698]; Resveratrol [PMID 16156793].
ABCC4 is affected by S-(2,4-dinitrophenyl)glutathione [PMID 11856762]; Tanshinone I [PMID 35243748]; Triptolide [PMID 36990132]; Vincristine [PMID 19944135]; acetylsalicylic acid [PMID 21900887]; acrolein [PMID 32699268]; aflatoxin B1 [PMID 30157460]; aflatoxin M1 [PMID 30928695]; all-trans-retinoic acid [PMID 18230668, 20488242, 21934132, 23830798, 33167477]; alpha-Naphthyl-beta-D-glucuronide [PMID 11856762]; alpha-pinene [PMID 32699268]; aristolochic acid A [PMID 33212167]; arsenite(3-) [PMID 32406909, 32980394, 34678219]; benzo[a]pyrene [PMID 20064835, 20106945, 21632981, 27901495, 30157460, 30453624]; benzo[e]pyrene [PMID 30157460]; bisphenol A [PMID 26982218, 29275510, 31601247, 33221593]; bortezomib [PMID 20977926]; caffeine [PMID 35688186]; calciol [PMID 19142964]; carbamazepine [PMID 24752500]; celecoxib [PMID 18690847]; chenodeoxycholic acid [PMID 22291955, 32152650, 33819548]; ciprofloxacin; cisplatin [PMID 27392435]; cobalt dichloride [PMID 19320972].
ABCC4 is affected by colforsin daropate hydrochloride [PMID 37385477]; coumarin [PMID 35688186]; curcumin [PMID 35243748]; cyclosporin A [PMID 20106945, 24973091, 25064622, 25562108, 27765674, 34681664 and 1 more]; daidzein [PMID 16156793]; deguelin [PMID 33512557]; deoxycholic acid [PMID 32152650, 33819548]; diallyl disulfide [PMID 22397993]; diallyl trisulfide [PMID 22397993]; diazinon [PMID 22964155]; diclofenac [PMID 24752500]; dioxygen [PMID 25536518]; dipyridamole [PMID 11856762, 15827327]; disodium selenite [PMID 34678219]; disulfiram [PMID 14978246]; dorsomorphin [PMID 27188386]; doxorubicin [PMID 29803840]; entinostat [PMID 27188386]; enzalutamide [PMID 29581250]; ethyl methanesulfonate [PMID 23649840]; fulvestrant [PMID 31601247]; gemfibrozil [PMID 22162766]; glutathione [PMID 15210835]; glycochenodeoxycholic acid [PMID 32152650, 33819548]; glycocholic acid [PMID 32152650, 33819548].
ABCC4 is affected by glycodeoxycholic acid [PMID 32152650, 33819548]; hesperetin [PMID 16156793]; indole-3-acetic acid [PMID 21483698]; indoxyl sulfate [PMID 21483698]; ivermectin [PMID 32959892]; kynurenic acid [PMID 21483698]; meloxicam; mercury dibromide [PMID 26272509, 27188386]; methapyrilene [PMID 30157460]; methotrexate [PMID 23897011]; methyl methanesulfonate [PMID 23649840]; methylmercury chloride [PMID 28001369]; nateglinide; nefazodone [PMID 32152650]; oltipraz [PMID 15833929, 20395535, 22496397, 25752797]; ozone [PMID 32699268]; p-chloromercuribenzoic acid [PMID 26272509, 27188386]; paracetamol [PMID 15496496, 16177239, 17627974, 17935745, 18468992, 21672600 and 3 more]; perfluorononanoic acid [PMID 29112762, 32588087]; perfluorooctane-1-sulfonic acid [PMID 24014645]; perfluorooctanoic acid [PMID 24014645]; phenylacetic acid [PMID 21483698]; phenylmercury acetate [PMID 26272509, 27188386]; phorbol 13-acetate 12-myristate [PMID 19142964]; picoxystrobin [PMID 33512557].
ABCC4 is affected by pirinixic acid [PMID 19710929]; probenecid [PMID 11856762]; progesterone [PMID 20660070]; prostaglandin E1; prostaglandins E; quercetin [PMID 16156793, 18624906]; quercitrin [PMID 25193878]; ribonucleotide; rotenone [PMID 33512557]; silibinin [PMID 16156793]; sodium arsenite [PMID 26890134, 29361514, 36586010]; sodium selenide [PMID 34678219]; sunitinib [PMID 31533062]; tartrazine [PMID 33819548]; temozolomide [PMID 31758290]; tolvaptan [PMID 26507107]; triclosan [PMID 33819548, 34681664]; valproic acid [PMID 23179753, 26272509, 27188386, 27765674, 28001369, 32437819 and 1 more]; volatile organic compound [PMID 32699268]; zidovudine [PMID 15456083].
ABCC4 is in a complex with AR; G3BP1; NR1H4.